Il25 (MGI:MGI:2155888)
GO-CAM causal activity model. Organism: Mus musculus.

Annotated activities:
- Il25 has cytokine activity [PMID 12077275]
- Il25 has interleukin-17E receptor binding [PMID 11714825]
- Il25 acts causally upstream of or within interleukin-5 production [PMID 18768888]
- Il25 acts causally upstream of or within positive regulation of transcription by RNA polymerase II (input Nfil3) [PMID 21460847]
- Il25 acts causally upstream of or within response to fungus [PMID 12077275]
- Il25 acts causally upstream of or within interleukin-13 production [PMID 18768888]
- Il25 acts causally upstream of or within response to nematode [PMID 11714825]
- Il25 acts causally upstream of or within eosinophil differentiation [PMID 12077275]
- Il25 acts causally upstream of or within inflammatory response [PMID 12077275]